Organism: Pseudomonas aeruginosa (strain ATCC 15692 / DSM 22644 / CIP 104116 / JCM 14847 / LMG 12228 / 1C / PRS 101 / PAO1)

Member: Undecaprenyl phosphate-alpha-4-amino-4-deoxy-L-arabinose arabinosyl transferase, gene arnT (PA3556), UniProt Q9HY61, EC 2.4.2.43
  4-amino-4-deoxy-alpha-L-arabinopyranosyl di-trans,octa-cis-undecaprenyl phosphate + lipid IVA = lipid IIA + di-trans,octa-cis-undecaprenyl phosphate.
  Location: Cell inner membrane; Multi-pass membrane protein
  Function: Catalyzes the transfer of the L-Ara4N moiety of the glycolipid undecaprenyl phosphate-alpha-L-Ara4N to lipid A. The modified arabinose is attached to lipid A and is required for resistance to polymyxin and cationic antimicrobial peptides.
  Evidence for the pathway: by sequence model

Pathway: 4-amino-4-deoxy-beta-L-arabinose-lipid A biosynthesis (lipopolysaccharide metabolism) in Pseudomonas aeruginosa (strain ATCC 15692 / DSM 22644 / CIP 104116 / JCM 14847 / LMG 12228 / 1C / PRS 101 / PAO1).
